Organism: Enterobacter sp. 638
Source: RegPrecise 3
Regulator type: Transcription factor
Regulation mode: repressor
Size: 4 genes in 1 operons
Method: comparative genomics reconstruction; positions are relative to the first gene's start codon

Regulated operons:
Operon rspA-rspB-rspC-rspD
  Site: AATACTTGTATGGTAGTAGC at -70 (score 5.6)
  rspA (Ent638_1932): D-mannonate dehydratase (EC 4.2.1.8), COG4948 family
  rspB (Ent638_1933): L-gulonate dehydrogenase, COG1063 family
  rspC (Ent638_1934): Putative gulonate transporter, MFS superfamily, COG2271 family
  rspD (Ent638_1935): D-mannonate oxidoreductase (EC 1.1.1.57)

Regulon: RspR regulon
Biological process: L-gulonate utilization
Effector: L-gulonate; D-mannonate
Regulator family: GntR/Others
Regulator locus tag: Ent638_1938
Regulog: RspR - Enterobacteriales
